EC 3.2.1.73: licheninase (BRENDA) (part 5 of 15)
Reaction: beta-D-glucopyranosyl-(1-3)-beta-D-glucopyranosyl-(1-3)-beta-D-glucopyranosyl-(1-4)-beta-D-glucopyranosyl-(1-3)-beta-D-glucopyranose + 4 H2O = 5 beta-D-glucopyranose

Metals and ions (continued):
- K+ (activates slightly); Malbranchea cinnamomea [Yang 2014]
- KCl (activation to 110.4% at 5 mM); Aspergillus fumigatus [Bernardi 2018]
- Li+ (103.25% activity at 1 mM); Trichoderma koningii [Wang 2007]
- Mg2+ (1 mM, 197% of initial activity); Bacillus velezensis [Niu 2016a]
- Mg2+ (10 mM, activity decreased to 85%); uncultured microorganism [Chang 2011]
- Mg2+ (5.3% increase of activity at 1 mM); Aspergillus niger [Chen 2006]
- Mg2+ (95.2% residual activity at 12 mM); Rhizopus microsporus [Celestino 2006]
- Mg2+ (activates); uncultured microorganism [Kim 2014]
- Mg2+ (activates 22.1%); Thermoascus aurantiacus [Yan 2018]
- Mg2+ (activates 31% at 5 mM); uncultured bacterium [Schroeder 2018]
- Mg2+ (activates by 89% at 1 mM, inhibits 50% at 10 mM); Bacillus tequilensis [Wang 2014]
- Mg2+ (activation to 122.6% at 5 mM); Aspergillus fumigatus [Bernardi 2018]
- Mg2+ (slight activation); Paenibacillus barengoltzii [Zhang 2017]
- Mg2+ (slight activtion); Paenibacillus sp. [Cheng 2014b]
- Mg2+ (slightly activated by 1 mM Mg2+ (110.3%)); Paenibacillus barengoltzii [Zhang 2017]
- Mn2+ (5 mM, 152% of initial activity); Bacillus subtilis [Jung 2010]
- Mn2+ (62.3% residual activity at 12 mM); Rhizopus microsporus [Celestino 2006]
- Mn2+ (activates 32.1%); Thermoascus aurantiacus [Yan 2018]
- Mn2+ (activates at 10 mM); Bacillus licheniformis [Teng 2007]
- Mn2+ (activates by 233%, best at 10 mM, slightly inhibitory at 20 mM); Aspergillus fumigatus [Bernardi 2018]
- Mn2+ (activates slightly); uncultured microorganism [Kim 2014]
- Na+ (10 mM, wild-type, 112% of initial activity); Bacillus subtilis [Pei 2015]
- Na+ (28% activation at 5 mM); Penicillium sp. 'occitanis' [Chaari 2014]
- Na+ (slight activation); Paenibacillus barengoltzii [Zhang 2017]
- Na+ (slightly activated by 1 mM Na+ (106.9%)); Paenibacillus barengoltzii [Zhang 2017]
- NaCl (1.5fold activation at 0.5 M, the enzyme is acid-, alkali- and salt-tolerant, the purified recombinant His-tagged enzyme retains over 90% activity in 4 M NaCl at 25°C for 24 h); Paenibacillus sp. [Cheng 2014b]
- NaCl (activation to 113.2% at 5 mM); Aspergillus fumigatus [Bernardi 2018]
- Ni2+ (1 mM, 114% of initial activity); Bacillus licheniformis [Gao 2016]
- Ni2+ (19% activation at 1 mM); Laetiporus sulphureus [Hong 2009]
- Ni2+ (activates); Malbranchea cinnamomea [Yang 2014]
- Ni2+ (activation to 114.2% at 5 mM); Aspergillus fumigatus [Bernardi 2018]
- Sn2+ (activates 41.2%); Thermoascus aurantiacus [Yan 2018]
- Triton X-100 (about 20% activation); Paenibacillus sp. [Cheng 2014b]
- Zn2+ (1 mM, 151% of initial activity); Bacillus velezensis [Niu 2016a]
- Zn2+ (5 mM, 106% of initial activity); Bacillus pumilus [Elgharbi 2017]
- Zn2+ (65% residual activity at 12 mM); Rhizopus microsporus [Celestino 2006]
- Zn2+ (activates); Malbranchea cinnamomea [Yang 2014]
- Zn2+ (activates 39.2%); Thermoascus aurantiacus [Yan 2018]

Activators (+):
- Phe205, Gly207, and Asn208 in the type II turn of the connecting loop may play a role in the catalytic function of beta-glucanase; Fibrobacter succinogenes [Lin 2009]
- in contrast to barley beta-glucanase, TFs beta-glucanase possesses a unique and compact active site which requires induced-fit substrate binding for enzymatic cleavage; Fibrobacter succinogenes [Tsai 2008b]
- the J18 strain produces the maximum level of extracellular beta-glucanase (135.6 U/ml) when grown in a medium containing corncob (5%, w/v) at 50°C for 4 days; Paecilomyces sp. (in: Eurotiomycetes) [Yang 2008]
- 2-mercaptoethanol (1 mM, 115% of initial activity); Bacillus licheniformis [Gao 2016]
- 2-mercaptoethanol (activation to 132.1% at 5 mM); Aspergillus fumigatus [Bernardi 2018]
- 2-mercaptoethanol (slightly activating); Malbranchea cinnamomea [Yang 2014]
- AlCl3 (5 mM, activation to 117.46% of control); Paenibacillus polymyxa [Yuan 2020]
- Avicel (mutants show higher levels of activity compared to wild type); Rasamsonia emersonii [McCarthy 2005]
- beet pulp (mutants show higher levels of activity compared to wild type); Rasamsonia emersonii [McCarthy 2005]
- beta-mercaptoethanol (0.1%); Bacillus licheniformis [Teng 2007]
- CaCl2 (5 mM, activation to 116.49% of control); Paenibacillus polymyxa [Yuan 2020]
- Co2+; Paecilomyces sp. (in: Eurotiomycetes) [Yang 2008]
- CuCl2 (5 mM, activation to 118.97% of control); Paenibacillus polymyxa [Yuan 2020]
- DMSO (activation to 111.5% at 5 mM); Aspergillus fumigatus [Bernardi 2018]
- DTT (activation to 165.2% at 5 mM); Aspergillus fumigatus [Bernardi 2018]
- EDTA; uncultured microorganism [Kim 2014]
- EDTA (activation to 108.1% at 5 mM); Aspergillus fumigatus [Bernardi 2018]
- FeSO4 (5 mM, activation to 130.50% of control); Paenibacillus polymyxa [Yuan 2020]
- KCl (5 mM, activation to 105.05% of control); Paenibacillus polymyxa [Yuan 2020]
- L-cysteine (activation to 152.2% at 5 mM); Aspergillus fumigatus [Bernardi 2018]
- N-bromosuccinimide; Paecilomyces sp. (in: Eurotiomycetes) [Yang 2008]
- SDS (0.5%, 131% of initial activity); Bacillus velezensis [Niu 2016a]
- SDS (5 mM, activation to 105.41% of control); Paenibacillus polymyxa [Yuan 2020]
- SDS (activates to 139.72%); Bacillus tequilensis [Wang 2014]
- SDS (slightly activating); Malbranchea cinnamomea [Yang 2014]
- solk floc (mutants show higher levels of activity compared to wild type); Rasamsonia emersonii [McCarthy 2005]
- Triton X-100 (0.5%, 160% of initial activity); Bacillus velezensis [Niu 2016a]
- Triton X-100 (activates to 221.30%); Bacillus tequilensis [Wang 2014]
- TritonX-100 (5 mM, activation to 194.50% of control); Paenibacillus polymyxa [Yuan 2020]
- Tween 20 (activation to 106.2% at 5 mM); Aspergillus fumigatus [Bernardi 2018]
- Tween-20 (activates to 159.20%); Bacillus tequilensis [Wang 2014]
- Tween-40 (5 mM, activation to 156.74% of control); Paenibacillus polymyxa [Yuan 2020]
- Tween-60 (5 mM, activation to 164.45% of control); Paenibacillus polymyxa [Yuan 2020]
- Tween-80 (0.5%, 139% of initial activity); Bacillus velezensis [Niu 2016a]
- Tween-80 (5 mM, activation to 150.89% of control); Paenibacillus polymyxa [Yuan 2020]
- Tween-80 (activates to 267.73%); Bacillus tequilensis [Wang 2014]
- wheat bran (mutants show higher levels of activity compared to wild type); Rasamsonia emersonii [McCarthy 2005]
- ZnCl2 (5 mM, activation to 121.81% of control); Paenibacillus polymyxa [Yuan 2020]

Inhibitors (-):
- no inhibition by Ca2+ and Fe2+ at 1 mM; Laetiporus sulphureus [Hong 2009]
- no inhibition up to a concentration of 10% SDS-PAGE; Brevibacillus brevis [Louw 1993]
- no significant effects are found for Ca2+, Mg2+, glycerol, D-sorbitol, boric acid, and EDTA; Bacillus licheniformis [Teng 2007]
- not inhibited by Li+; not inhibited by Li+, not significantly by Fe2+; Bacillus subtilis [Apiraksakorn 2008]
- not inhibitory: EDTA; Bacillus subtilis [Jung 2010]
- not inhibitory: EDTA at 5 mM; Bacillus pumilus [Elgharbi 2017]
- poor inhibition at 10 mM by Co2+ and EDTA; Acetivibrio thermocellus [Luo 2014]
- poor inhibition by Fe3+; uncultured microorganism [Kim 2014]
- resistent to trypsin protease digestion; Fibrobacter succinogenes [Wen 2005]
- substrate inhibition for 4-methylumbelliferyl laminaribiose, but not for 4-methylumbelliferyl cellobiose; Synechocystis sp. PCC 6803 [Fukamizo 2008]
- the isozymes are highly stable in the presence of non-ionic surfactants such as Tween 80 and Triton X-100; Bacillus licheniformis [Chaari 2012]
- (3,4)-epoxybutyl beta-D-cellobioside identification of Glu105 at the active site; Bacillus amyloliquefaciens [Hoj 1992]
- 1-ethyl-3-(3-dimethylaminopropyl)carbodiimide; Bacillus licheniformis [Faijes 2003]
- 2,4,6-Trinitrobenzenesulfonic acid; Thermomonospora sp. [Anish 2007]
- 2,4-dinitrophenyl-beta-D-Glc-(1-4)-beta-D-Glc-(1-3)-beta-D-Glc; Bacillus licheniformis [Abel 2003]
- 2-mercaptoethanol; Bacillus tequilensis [Wang 2014]
- 2-mercaptoethanol (0.5%, 42% residual activity); Bacillus velezensis [Niu 2016a]
- 2-mercaptoethanol (10 mM, 28% inhibition); Acetivibrio thermocellus [Schimming 1991]
- 2-mercaptoethanol (inhibits activity at a concentration of 5%); Trichoderma koningii [Wang 2007]
- 3,4-dinitrophenyl-beta-D-Glc-(1-4)-beta-D-Glc-(1-3)-beta-D-Glc; Bacillus licheniformis [Abel 2003]
- 4-methylumbelliferyl-beta-D-Glc-(1-4)-beta-D-Glc-(1-3)-beta-D-Glc; Bacillus licheniformis [Abel 2003]
- 4-methylumbelliferyl-beta-D-Glc-(1-4)-beta-D-Glc-(1-4)-beta-D-Glc-(1-3)-beta-D-Glc; Bacillus licheniformis [Abel 2003]
- 4-methylumbelliferyl-beta-D-Glc-(1-4)-beta-D-Glc-(1-4)-beta-D-Glc-(1-4)-beta-D-Glc-(1-3)-beta-D-Glc; Bacillus licheniformis [Abel 2003]
- 5,5'-dithiobis 2-nitrobenzoic acid; Thermomonospora sp. [Anish 2007]
- Ag+; Malbranchea cinnamomea [Yang 2014]
- Ag+ (12.9% residual activity at 1 mM; strong inhibition); Paenibacillus barengoltzii [Zhang 2017]
- Ag+ (57.8% inhibition); Thermoascus aurantiacus [Yan 2018]
- Ag+ (complete inhibition at 5 mM); Aspergillus fumigatus [Bernardi 2018]
- Ag+ (inhibits the enzyme activity at 4 mM by 56.9%); Paecilomyces sp. (in: Eurotiomycetes) [Yang 2008]
- Ag+ (strong inhibition); Bispora sp. [Luo 2010]
- Al3+ (35% inhibition at 10 mM); uncultured Paecilomyces [Ali 2019]
- Ba2+ (18% inhibition at 10 mM); uncultured Paecilomyces [Ali 2019]
- Ba2+ (8% inhibition at 1 mM); Laetiporus sulphureus [Hong 2009]
- beta-mercaptoethanol (inhibits the enzyme activity at 4 mM by 82.7%); Paecilomyces sp. (in: Eurotiomycetes) [Yang 2008]
- Ca2+ (1 mM, 74% residual activity); Bacillus velezensis [Niu 2016a]
- Ca2+ (11% inhibition at 5 mM); Aspergillus niger [Elgharbi 2013]
- Ca2+ (16% inhibition at 10 mM, 15% at 1 mM); Bacillus tequilensis [Wang 2014]
- Ca2+ (78.65% residual activity at 1 mM); Trichoderma koningii [Wang 2007]
- Ca2+ (90.98% residual activity at 1 mM); Aspergillus niger [Chen 2006]
- Ca2+ (inhibits the enzyme activity at 4 mM by 55.5%); Paecilomyces sp. (in: Eurotiomycetes) [Yang 2008]
- Ca2+ (noncompetitive); Fibrobacter succinogenes [Tsai 2011]
- Ca2+ (partially inhibited); Bacillus subtilis [Apiraksakorn 2008]
- CaCl2 (10 mM, 33% inhibition); Acetivibrio thermocellus [Schimming 1991]
- Co2+ (40% inhibition at 5 mM); Penicillium sp. 'occitanis' [Chaari 2014]
- Co2+ (43% inhibition at 10 mM); uncultured Paecilomyces [Ali 2019]
- Co2+ (5 mM, 50% residual activity); Bacillus pumilus [Elgharbi 2017]
- Co2+ (52% inhibition at 5 mM); Aspergillus niger [Elgharbi 2013]
- Co2+ (6% inhibition at 10 mM, 16% at 1 mM); Bacillus tequilensis [Wang 2014]
- Co2+ (82.19% residual activity at 1 mM); Aspergillus niger [Chen 2006]
- Co2+ (inhibits isozyme EG1 by 35%, and isozyme EG2 also slightly, at 2.5 mM); Bacillus licheniformis [Chaari 2012]
- Cr3+; Malbranchea cinnamomea [Yang 2014]
- Cu2+; Bacillus altitudinis, Paenibacillus sp., uncultured microorganism, Paenibacillus sp. X4 [Mao 2013, Cheng 2014b, Kim 2014, Baek 2017]
- Cu2+ (10 mM); Bacillus licheniformis [Teng 2007]
- Cu2+ (10 mM, wild-type, complete loss of activity); Bacillus subtilis [Pei 2015]
- Cu2+ (14% inhibition at 1 mM); Laetiporus sulphureus [Hong 2009]
- Cu2+ (32.4% inhibition at 5 mM); Aspergillus fumigatus [Bernardi 2018]
- Cu2+ (35% inhibition at 10 mM); uncultured Paecilomyces [Ali 2019]
- Cu2+ (40% inhibition at 5 mM); Penicillium sp. 'occitanis' [Chaari 2014]
- Cu2+ (44% residual activity at 1 mM); Aspergillus niger [Chen 2006]
- Cu2+ (91.01% residual activity at 0.5 mM); Trichoderma koningii [Wang 2007]
- Cu2+ (complete inhibition at 5 mM); Aspergillus niger [Elgharbi 2013]
- Cu2+ (completely inhibits the enzyme activity at 4 mM); Paecilomyces sp. (in: Eurotiomycetes) [Yang 2008]
- Cu2+ (inhibits 37% at 10 mM); Acetivibrio thermocellus [Luo 2014]
- Cu2+ (inhibits isozyme EG1 by 28%, but slightly activates isozyme EG2 at 2.5 mM); Bacillus licheniformis [Chaari 2012]
- Cu2+ (partially inhibited); Bacillus subtilis [Apiraksakorn 2008]
- dithiothreitol (1 mM, 21% inhibition); Acetivibrio thermocellus [Schimming 1991]
- DTT; Bacillus tequilensis [Wang 2014]
- DTT (5 mM, 68.71% relative activity); Paenibacillus polymyxa [Yuan 2020]
- DTT (inhibits the enzyme activity at 4 mM by 82.3%); Paecilomyces sp. (in: Eurotiomycetes) [Yang 2008]
- EDTA; Bacillus sp. (in: Bacteria), Bacillus altitudinis, Bacillus tequilensis [Borriss 1981a, Mao 2013, Wang 2014]
- EDTA (0.5%, 51% residual activity); Bacillus velezensis [Niu 2016a]
- EDTA (1 mM, 77% residual activity); Bacillus licheniformis [Gao 2016]
- EDTA (10 mM, 18% inhibition); Acetivibrio thermocellus [Schimming 1991]
- EDTA (10 mM, wild-type, 86% residual activity); Bacillus subtilis [Pei 2015]
- EDTA (12% inhibition at 1 mM); Laetiporus sulphureus [Hong 2009]
- EDTA (47.3% residual activity at 60 mM); Trichoderma koningii [Wang 2007]
- EDTA (5 mM, 60.37% relative activity); Paenibacillus polymyxa [Yuan 2020]
- EDTA (5 or 10 mM of EDTA reduce barley beta-glucan hydrolysis by 39% and 34%, respectively); uncultured bacterium [Schroeder 2018]
- EDTA (52% inhibition at 5 mM); Penicillium sp. 'occitanis' [Chaari 2014]
- EDTA (79.64% residual activity at 1 mM); Aspergillus niger [Chen 2006]
- EDTA (inhibits the enzyme activity at 4 mM by 43.4%); Paecilomyces sp. (in: Eurotiomycetes) [Yang 2008]
- EDTA (strong inhibition); Bispora sp. [Luo 2010]
- EGTA (10 mM, 24% inhibition); uncultured bacterium [Schroeder 2018]
- epoxyalkyl cellobiosides (irreversible active-site directed inactivation, stereospecific requirements for inhibition); Bacillus subtilis, Hordeum vulgare [Hoj 1991]
- Fe2+; Paenibacillus sp., Malbranchea cinnamomea, Paenibacillus sp. X4 [Cheng 2014b, Yang 2014, Baek 2017]
- Fe2+ (84.27% residual activity at 1 mM); Trichoderma koningii [Wang 2007]
- Fe2+ (92% inhibition at 10 mM); Bacillus tequilensis [Wang 2014]
- Fe2+ (complete inhibition at 5 mM); Aspergillus niger [Elgharbi 2013]
- Fe2+ (inhibits 51% at 10 mM); Acetivibrio thermocellus [Luo 2014]
- Fe2+ (inhibits isozyme EG1 by 50% at 2.5 mM); Bacillus licheniformis [Chaari 2012]
- Fe2+ (inhibits the enzyme activity at 4 mM by 14.9%); Paecilomyces sp. (in: Eurotiomycetes) [Yang 2008]
- Fe2+ (slightly inhibited); Bacillus subtilis [Apiraksakorn 2008]
- Fe3+; Paenibacillus sp., Malbranchea cinnamomea [Cheng 2014b, Yang 2014]
- Fe3+ (1 mM, 65% residual activity); Bacillus licheniformis [Gao 2016]
- Fe3+ (1 mM, 9% residual activity); Bacillus velezensis [Niu 2016a]
- Fe3+ (5 mM, 58% of initial activity); Bacillus subtilis [Jung 2010]
- Fe3+ (93.26% residual activity at 1 mM); Trichoderma koningii [Wang 2007]
- Fe3+ (complete inhibition at 10 mM); uncultured Paecilomyces [Ali 2019]
- Fe3+ (inhibits the enzyme activity at 4 mM by 13.5%); Paecilomyces sp. (in: Eurotiomycetes) [Yang 2008]
- FeCl3 (5 mM, 81.47% relative activity); Paenibacillus polymyxa [Yuan 2020]
- Glc-beta-1,3-isofagomine; Acetivibrio thermocellus [Taylor 2005]
- glucono-delta-lactone; Bacillus sp. (in: Bacteria) [Borriss 1981a]
- H2O2 (at 0.5% w/v hydrogen peroxide, isozymes EG1 and EG2 retain 82.8% and 90.28% of their activities, respectively. At 1% w/v hydrogen peroxide, isozyme EG2 retains 60% activity, while isozyme EG1 is completely inhibited); Bacillus licheniformis [Chaari 2012]
- hexadecyltrimethylammonium bromide (1 mM, no residual activity); Bacillus licheniformis [Gao 2016]
- Hg2+; Bacillus pumilus, Malbranchea cinnamomea [Suzuki 1976, Yang 2014]
- Hg2+ (1 mM, 36% residual activity); Bacillus velezensis [Niu 2016a]
- Hg2+ (14.7% residual activity at 1 mM; strong inhibition); Paenibacillus barengoltzii [Zhang 2017]
- Hg2+ (complete inhibition); Bacillus subtilis, Thermoascus aurantiacus [Masilamani 2013, Yan 2018]
- Hg2+ (complete inhibition at 1 mM); Aspergillus niger [Chen 2006]
- Hg2+ (complete inhibition at 10 mM); uncultured Paecilomyces [Ali 2019]
- Hg2+ (complete inhibition at 5 mM); Penicillium sp. 'occitanis' [Chaari 2014]
- Hg2+ (complete inhibition of both isozymes at 2.5 mM); Bacillus licheniformis [Chaari 2012]
- Hg2+ (completely inhibits the enzyme activity at 4 mM); Paecilomyces sp. (in: Eurotiomycetes) [Yang 2008]
- Hg2+ (strong inhibition); Bispora sp. [Luo 2010]
- imidazole (competitive); Fibrobacter succinogenes [Tsai 2011]
- K+ (15% inhibition at 10 mM); uncultured Paecilomyces [Ali 2019]
- K+ (95.61% residual activity at 1 mM); Aspergillus niger [Chen 2006]
- Li+ (1 mM, 80% residual activity); Bacillus velezensis [Niu 2016a]
- Li+ (48.5% inhibition at 10 mM, 18% at 1 mM); Bacillus tequilensis [Wang 2014]
- Li+ (66.29% residual activity at 0.5 mM); Trichoderma koningii [Wang 2007]
- Li+ (8.5% inhibition at 10 mM); uncultured Paecilomyces [Ali 2019]
- Mg2+; Malbranchea cinnamomea [Yang 2014]
- Mg2+ (12% inhibition at 10 mM); uncultured Paecilomyces [Ali 2019]
- Mg2+ (5 mM, 84% residual activity); Bacillus pumilus [Elgharbi 2017]
- Mg2+ (78.65% residual activity at 0.5 mM); Trichoderma koningii [Wang 2007]
- Mg2+ (8% inhibition at 1 mM); Laetiporus sulphureus [Hong 2009]
- Mg2+ (90% inhibition at 5 mM); Penicillium sp. 'occitanis' [Chaari 2014]
- Mg2+ (activates by 89% at 1 mM, inhibits 50% at 10 mM); Bacillus tequilensis [Wang 2014]
- Mg2+ (inhibits the enzyme activity at 4 mM by 52.9%); Paecilomyces sp. (in: Eurotiomycetes) [Yang 2008]
- Mg2+ (slightly inhibited); Bacillus subtilis [Apiraksakorn 2008]
- MgCl2 (5 mM, 92.29% relative activity); Paenibacillus polymyxa [Yuan 2020]
- Mn2+; Bacillus altitudinis, Paenibacillus sp., Malbranchea cinnamomea, Paenibacillus sp. X4 [Mao 2013, Cheng 2014b, Yang 2014, Baek 2017]
- Mn2+ (1 mM, 87% residual activity); Bacillus licheniformis [Gao 2016]
- Mn2+ (10 mM, wild-type, 36% residual activity); Bacillus subtilis [Pei 2015]
- Mn2+ (37.29% residual activity at 1 mM); Aspergillus niger [Chen 2006]
- Mn2+ (45% inhibition at 10 mM, 20% at 1 mM); Bacillus tequilensis [Wang 2014]
- Mn2+ (5 mM, 25% residual activity); Bacillus pumilus [Elgharbi 2017]
- Mn2+ (67% inhibition at 1 mM); Laetiporus sulphureus [Hong 2009]
- Mn2+ (77.53% residual activity at 1 mM); Trichoderma koningii [Wang 2007]
- Mn2+ (activates by 233% at 5 mM, best at 10 mM, slightly inhibitory at 20 mM); Aspergillus fumigatus [Bernardi 2018]
- Mn2+ (complete inhibition at 5 mM); Aspergillus niger, Penicillium sp. 'occitanis' [Elgharbi 2013, Chaari 2014]
- Mn2+ (completely inhibits the enzyme activity at 4 mM); Paecilomyces sp. (in: Eurotiomycetes) [Yang 2008]
- Mn2+ (inhibits 6.5% at 10 mM); Acetivibrio thermocellus [Luo 2014]
- Mn2+ (partially inhibited); Bacillus subtilis [Apiraksakorn 2008]
- MnCl2 (5 mM, 63.12% relative activity); Paenibacillus polymyxa [Yuan 2020]
- N-bromosuccinimide (1 mM, no residual activity); Bacillus licheniformis [Gao 2016]
- Na+ (inhibits the enzyme activity at 4 mM by 47.3%; inhibits the enzyme activity at 4 mM by 80.3%); Paecilomyces sp. (in: Eurotiomycetes) [Yang 2008]
- NaCl (30%, halflife of wild-type 230 h, mutant K48A 694 h, mutant K48L 693 h, respectively); Bacillus sp. (in: Bacteria) [Lee 2017a]
- NaCl (5 mM, 79.17% relative activity); Paenibacillus polymyxa [Yuan 2020]
- Ni2+ (inhibits the enzyme activity at 4 mM by 11.5%); Paecilomyces sp. (in: Eurotiomycetes) [Yang 2008]
- o-phthaldehyde; Thermomonospora sp. [Anish 2007]
- Pb2+ (79.29% residual activity at 1 mM); Aspergillus niger [Chen 2006]
- Pb2+ (97.75% residual activity at 0.5 mM); Trichoderma koningii [Wang 2007]
- PCMB; Bacillus sp. (in: Bacteria) [Borriss 1981a]
- SDS (1 mM, no residual activity); Bacillus licheniformis [Gao 2016]
- SDS (100 mM, 28% inhibition); Acetivibrio thermocellus [Schimming 1991]
- SDS (14% inhibition at 10 mM); uncultured Paecilomyces [Ali 2019]
- SDS (about 55% inhibition); Paenibacillus sp. [Cheng 2014b]
- SDS (complete inhibition); Aspergillus fumigatus [Bernardi 2018]
- SDS (inhibits activity at a concentration of 5%); Trichoderma koningii [Wang 2007]
- SDS (inhibits the enzyme activity at 4 mM by 88.2%); Paecilomyces sp. (in: Eurotiomycetes) [Yang 2008]
- SDS (the strong anionic surfactant at 0.1% and 0.5% causes a moderate inhibition of 27.5% and 30.7% of isozyme EG2 activity. Isozyme EG1 is highly stable against SDS and retains 100% of its activity in the presence of 0.1% and 0.5% SDS); Bacillus licheniformis [Chaari 2012]
- Sodium dodecyl sulfate (strong inhibition); Bispora sp. [Luo 2010]
- sodium perborate (isozymes EG1 and EG2 retain 58% and 66.8% of their activities after 1 h of incubation at 40°C in the presence of 0.2% w/v sodium perborate, respectively); Bacillus licheniformis [Chaari 2012]
- Sr2+ (inhibits the enzyme activity at 4 mM by 49%); Paecilomyces sp. (in: Eurotiomycetes) [Yang 2008]
- Tris (competitive); Fibrobacter succinogenes [Tsai 2011]
- Urea (14.5% residual activity at 7 mM); Trichoderma koningii [Wang 2007]
- Zn2+; Paenibacillus sp., uncultured microorganism [Cheng 2014b, Kim 2014]
- Zn2+ (1 mM, 87% residual activity); Bacillus licheniformis [Gao 2016]
- Zn2+ (10 mM); Bacillus licheniformis [Teng 2007]
- Zn2+ (20.4% inhibition at 5 mM); Aspergillus fumigatus [Bernardi 2018]
- Zn2+ (52% inhibition at 10 mM, 44% at 1 mM); Bacillus tequilensis [Wang 2014]
- Zn2+ (69.66% residual activity at 0.5 mM); Trichoderma koningii [Wang 2007]
- Zn2+ (73% inhibition at 10 mM); uncultured bacterium [Schroeder 2018]
- Zn2+ (78% inhibition of isozyme EG1, poor inhibition of isozyme EG2); Bacillus licheniformis [Chaari 2012]
- Zn2+ (8% inhibition at 1 mM); Laetiporus sulphureus [Hong 2009]
- Zn2+ (88.66% residual activity at 1 mM); Aspergillus niger [Chen 2006]
- Zn2+ (complete inhibition at 5 mM); Penicillium sp. 'occitanis' [Chaari 2014]
- Zn2+ (inhibits 15% at 10 mM); Acetivibrio thermocellus [Luo 2014]
- Zn2+ (inhibits the enzyme activity at 4 mM by 11.6%); Paecilomyces sp. (in: Eurotiomycetes) [Yang 2008]
- Zn2+ (partially inhibited); Bacillus subtilis [Apiraksakorn 2008]
- Zn2+ (slightly inhibitory); Bacillus altitudinis [Mao 2013]

References:
[Borriss 1981a] Borriss, R. Purification and characterization of an extracellular beta-glucanase from Bacillus IMET B 376 (1981), Z. Allg. Mikrobiol., 21, 7-17.
[Suzuki 1976] Suzuki, H.; Kaneko, T. Degradation of barley glucan and lichenan by a Bacillus pumilus enzyme (1976), Agric. Biol. Chem., 40, 577-586.
[Louw 1993] Louw, M.E.; Reid, S.J. Characterization, cloning and sequencing of a thermostable endo-(1,3-1,4)beta-glucanase-encoding gene from an alkalophilic Bacillus brevis (1993), Appl. Microbiol. Biotechnol., 38, 507-513.
[Hoj 1991] Hoj, P.B.; Rodriguez, E.B.; Iser, J.R.; Stick, R.V.; Stone, B.A. Active site-directed inhibition by optically pure epoxyalkyl cellobiosides reveals differences in active site geometry of two 1,3-1,4-beta-D-glucan 4-glucanohydrolase (1991), J. Biol. Chem., 266, 11628-11631.
[Hoj 1992] Hoj, P.B.; Condron, R.; Traeger, J.C.; McAuliffe, J.C.; Stone, B.A. Identification of glutamic acid 105 at the active site of Bacillus amyloliquefaciens 1,3-1,4-beta-D-glucan 4-glucanohydrolase using epoxide-based inhibitors (1992), J. Biol. Chem., 267, 25059-25066.
[Schimming 1991] Schimming, S.; Schwarz, W.H.; Staudenbauer, W.L. Properties of a thermoactive beta-1,3-1,4-glucanase (lichenase) from Clostridium thermocellum expressed in Escherichia coli (1991), Biochem. Biophys. Res. Commun., 177, 447-452.
[Abel 2003] Abel, M.; Iversen, K.; Planas, A.; Christensen, U. Pre-steady-state kinetics of Bacillus licheniformis 1,3-1,4-beta-glucanase: evidence for a regulatory binding site (2003), Biochem. J., 371, 997-1003.
[Faijes 2003] Faijes, M.; Perez, X.; Perez, O.; Planas, A. Glycosynthase activity of Bacillus licheniformis 1,3-1,4-beta-glucanase mutants: specificity, kinetics, and mechanism (2003), Biochemistry, 42, 13304-13318.
[Wen 2005] Wen, T.N.; Chen, J.L.; Lee, S.H.; Yang, N.S.; Shyur, L.F. A truncated Fibrobacter succinogenes 1,3-1,4-beta-D-glucanase with improved enzymatic activity and thermotolerance (2005), Biochemistry, 44, 9197-9205.
[Taylor 2005] Taylor, E.J.; Goyal, A.; Guerreiro, C.I.; Prates, J.A.; Money, V.A.; Ferry, N.; Morland, C.; Planas, A.; Macdonald, J.A.; Stick, R.V.; Gilbert, H.J.; Fontes, C.M.; Davies, G.J. How family 26 glycoside hydrolases orchestrate catalysis on different polysaccharides: structure and activity of a Clostridium thermocellum lichenase, CtLic26A (2005), J. Biol. Chem., 280, 32761-32767.
[McCarthy 2005] McCarthy, T.C.; Lalor, E.; Hanniffy, O.; Savage, A.V.; Tuohy, M.G. Comparison of wild-type and UV-mutant beta-glucanase-producing strains of Talaromyces emersonii with potential in brewing applications (2005), J. Ind. Microbiol. Biotechnol., 32, 125-134.
[Teng 2007] Teng, D.; Fan, Y.; Yang, Y.L.; Tian, Z.G.; Luo, J.; Wang, J.H. Codon optimization of Bacillus licheniformis beta-1,3-1,4-glucanase gene and its expression in Pichia pastoris (2007), Appl. Microbiol. Biotechnol., 74, 1074-1083.
[Anish 2007] Anish, R.; Rao, M. Biochemical characterization of a novel beta-1-3, 1-4 glucan 4-glucanohydrolase from Thermomonospora sp. having a single active site for lichenan and xylan (2007), Biochimie, 89, 1489-1497.
[Celestino 2006] Celestino, K.R.; Cunha, R.B.; Felix, C.R. Characterization of a beta-glucanase produced by Rhizopus microsporus var. microsporus, and its potential for application in the brewing industry (2006), BMC Biochem., 7, 23.
[Wang 2007] Wang, J.; Ruan, H.; Zhang, H.; Zhang, Q.; Zhang, H.; He, G.; Shen, S. Characterization of a thermostable and acidic-tolerable beta-glucanase from aerobic fungi Trichoderma koningii ZJU-T (2007), J. Food Sci., 72, C452-C456.
[Chen 2006] Chen, H.; Yan, X.; Liu, X.; Wang, M.; Huang, H.; Jia, X.; Wang, J. Purification and characterization of novel bifunctional xylanase, XynIII, isolated from Aspergillus niger A-25 (2006), J. Microbiol. Biotechnol., 16, 1132-1138.
[Apiraksakorn 2008] Apiraksakorn, J.; Nitisinprasert, S.; Levin, R.E. Grass degrading beta-1,3-1,4-D-glucanases from Bacillus subtilis GN156: purification and characterization of glucanase J1 and pJ2 possessing extremely acidic pI (2008), Appl. Biochem. Biotechnol., 149, 53-66.
[Fukamizo 2008] Fukamizo, T.; Hayashi, K.; Tamoi, M.; Fujimura, Y.; Kurotaki, H.; Kulminskaya, A.; Kitaoka, M. Enzymatic hydrolysis of 1,3-1,4-beta-glucosyl oligosaccharides by 1,3-1,4-beta-glucanase from Synechocystis PCC6803: a comparison with assays using polymer and chromophoric oligosaccharide substrates (2008), Arch. Biochem. Biophys., 478, 187-194.
[Lin 2009] Lin, Y.S.; Tsai, L.C.; Lee, S.H.; Yuan, H.S.; Shyur, L.F. Structural and catalytic roles of residues located in beta13 strand and the following beta - turn loop in Fibrobacter succinogenes 1,3-1,4-beta-D-glucanase (2009), Biochim. Biophys. Acta, 1790, 231-239.
[Yang 2008] Yang, S.; Qiaojuan, Y.; Jiang, Z.; Fan, G.; Wang, L. Biochemical characterization of a novel thermostable beta-1,3-1,4-glucanase (lichenase) from Paecilomyces thermophila (2008), J. Agric. Food Chem., 56, 5345-5351.
[Tsai 2008b] Tsai, L.C.; Chen, Y.N.; Shyur, L.F. Structural modeling of glucanase-substrate complexes suggests a conserved tyrosine is involved in carbohydrate recognition in plant 1,3-1,4-beta-D-glucanases (2008), J. Comput. Aided Mol. Des., 22, 915-923.
[Luo 2010] Luo, H.; Yang, J.; Yang, P.; Li, J.; Huang, H.; Shi, P.; Bai, Y.; Wang, Y.; Fan, Y.; Yao, B. Gene cloning and expression of a new acidic family 7 endo-beta-1,3-1,4-glucanase from the acidophilic fungus Bispora sp. MEY-1 (2010), Appl. Microbiol. Biotechnol., 85, 1015-1023.
[Hong 2009] Hong, M.R.; Kim, Y.S.; Joo, A.R.; Lee, J.K.; Kim, Y.S.; Oh, D.K. Purification and characterization of a thermostable beta-1,3-1,4-glucanase from Laetiporus sulphureus var. miniatus (2009), J. Microbiol. Biotechnol., 19, 818-822.
[Tsai 2011] Tsai, L.C.; Hsiao, C.H.; Liu, W.Y.; Yin, L.M.; Shyur, L.F. Structural basis for the inhibition of 1,3-1,4-beta-D-glucanase by noncompetitive calcium ion and competitive Tris inhibitors (2011), Biochem. Biophys. Res. Commun., 407, 593-598.
[Jung 2010] Jung, Y.J.; Lee, Y.S.; Park, I.H.; Chandra, M.S.; Kim, K.K.; Choi, Y.L. Molecular cloning, purification and characterization of thermostable beta-1,3-1,4 glucanase from Bacillus subtilis A8-8 (2010), Indian J. Biochem. Biophys., 47, 203-210.
[Chang 2011] Chang, L.; Ding, M.; Bao, L.; Chen, Y.; Zhou, J.; Lu, H. Characterization of a bifunctional xylanase/endoglucanase from yak rumen microorganisms (2011), Appl. Microbiol. Biotechnol., 90, 1933-1942.
[Mao 2013] Mao, S.; Lu, Z.; Zhang, C.; Lu, F.; Bie, X. Purification, characterization, and heterologous expression of a thermostable beta-1,3-1,4-glucanase from Bacillus altitudinis YC-9 (2013), Appl. Biochem. Biotechnol., 169, 960-975.
[Luo 2014] Luo, Z.; Gao, Q.; Li, X.; Bao, J. Cloning of LicB from Clostridium thermocellum and its efficient secretive expression of thermostable beta-1,3-1,4-glucanase (2014), Appl. Biochem. Biotechnol., 173, 562-570.
[Wang 2014] Wang, J.; Niu, C.; Liu, X.; Chen, X.; Li, Q. Characterization of a new 1,3-1,4-beta-glucanase gene from Bacillus tequilensis CGX5-1 (2014), Appl. Biochem. Biotechnol., 173, 826-837.
[Masilamani 2013] Masilamani, R.; Sharma, O.P.; Muthuvel, S.K.; Natarajan, S. Cloning, expression of beta-1,3-1,4 glucanase from Bacillus subtilis SU40 and the effect of calcium ion on the stability of recombinant enzyme: in vitro and in silico analysis (2013), Bioinformation, 9, 958-962.
[Cheng 2014b] Cheng, R.; Xu, L.; Wang, S.; Wang, Y.; Zhang, J. Recombinant expression and characterization of an acid-, alkali- and salt-tolerant beta-1,3-1,4-glucanase from Paenibacillus sp. S09 (2014), Biotechnol. Lett., 36, 797-803.
[Elgharbi 2013] Elgharbi, F.; Hmida-Sayari, A.; Sahnoun, M.; Kammoun, R.; Jlaeil, L.; Hassairi, H.; Bejar, S. Purification and biochemical characterization of a novel thermostable lichenase from Aspergillus niger US368 (2013), Carbohydr. Polym., 98, 967-975.
[Yang 2014] Yang, S.; Xiong, H.; Yan, Q.; Yang, H.; Jiang, Z. Purification and characterization of a novel alkaline beta-1,3-1,4-glucanase (lichenase) from thermophilic fungus Malbranchea cinnamomea (2014), J. Ind. Microbiol. Biotechnol., 41, 1487-1495.
[Kim 2014] Kim, S.Y.; Oh, D.B.; Kwon, O. Characterization of a lichenase isolated from soil metagenome (2014), J. Microbiol. Biotechnol., 24, 1699-1706.
[Chaari 2012] Chaari, F.; Bhiri, F.; Blibech, M.; Maktouf, S.; Ellouz-Chaabouni, S.; Ellouz-Ghorbel, R. Potential application of two thermostable lichenases from a newly isolated Bacillus licheniformis UEB CF: purification and characterization (2012), Process Biochem., 47, 509-516.
[Chaari 2014] Chaari, F.; Belghith-Fendri, L.; Blibech, M.; Driss, D.; Ellouzi, S.; Sameh, M.; Ellouz-Chaabouni, S. Biochemical characterization of a lichenase from Penicillium occitanis Pol6 and its potential application in the brewing industry (2014), Process Biochem., 49, 1040-1046.
[Lee 2017a] Lee, J.M.; Moon, S.Y.; Kim, Y.R.; Kim, K.W.; Lee, B.J.; Kong, I.S. Improvement of thermostability and halostability of beta-1,3-1,4-glucanase by substituting hydrophobic residue for Lys(48) (2017), Int. J. Biol. Macromol., 94, 594-602.
[Pei 2015] Pei, H.; Guo, X.; Yang, W.; Lv, J.; Chen, Y.; Cao, Y. Directed evolution of a beta-1,3-1,4-glucanase from Bacillus subtilis MA139 for improving thermal stability and other characteristics (2015), J. Basic Microbiol., 55, 869-878.
[Baek 2017] Baek, S.C.; Ho, T.H.; Lee, H.W.; Jung, W.K.; Gang, H.S.; Kang, L.W.; Kim, H. Improvement of enzyme activity of beta-1,3-1,4-glucanase from Paenibacillus sp. X4 by error-prone PCR and structural insights of mutated residues (2017), Appl. Microbiol. Biotechnol., 101, 4073-4083 .
[Gao 2016] Gao, Z. Purification and characterization of a novel lichenase from Bacillus licheniformis GZ-2 (2016), Biotechnol. Appl. Biochem., 63, 249-256 .
[Zhang 2017] Zhang, B.; Liu, Y.; Yang, H.; Yan, Q.; Yang, S.; Jiang, Z.Q.; Li, S. Biochemical properties and application of a novel beta-1,3-1,4-glucanase from Paenibacillus barengoltzii (2017), Food Chem., 234, 68-75 .
[Elgharbi 2017] Elgharbi, F.; Ben Hlima, H.; Ameri, R.; Bejar, S.; Hmida-Sayari, A. A trimeric and thermostable lichenase from B. pumilus US570 strain Biochemical and molecular characterization (2017), Int. J. Biol. Macromol., 95, 273-280 .
[Niu 2016a] Niu, Q.; Zhang, G.; Zhang, L.; Ma, Y.; Shi, Q.; Fu, W. Purification and characterization of a thermophilic 1,3-1,4-beta-glucanase from Bacillus methylotrophicus S2 isolated from booklice (2016), J. Biosci. Bioeng., 121, 503-508 .
[Yan 2018] Yan, Q.; Yang, H.; Jiang, Z.; Liu, E.; Yang, S. A novel thermostable beta-1,3-1,4-glucanase from Thermoascus aurantiacus and its application in oligosaccharide production from oat bran (2018), Carbohydr. Res., 469, 31-37 .
[Ali 2019] Ali, B.; Yi, Z.; Fang, Y.; Chen, L.; He, K.; Liu, D.; Luo, H.; Zhao, D.; Zheng, J.; He, H.; Jin, Y.; Zhao, H. Characterization of a fungal thermostable endoglucanase from Chinese Nong-flavor daqu by metatranscriptomic method (2019), Int. J. Biol. Macromol., 121, 183-190 .
[Bernardi 2018] Bernardi, A.V.; de Gouvea, P.F.; Gerolamo, L.E.; Yonamine, D.K.; de Lourdes de Lima Balico, L.; Uyemura, S.A.; Dinamarco, T.M. Functional characterization of GH7 endo-1,4-beta-glucanase from Aspergillus fumigatus and its potential industrial application (2018), Protein Expr. Purif., 150, 1-11 .
[Schroeder 2018] Schroeder, C.; Burkhardt, C.; Busch, P.; Schirrmacher, G.; Claren, J.; Antranikian, G. Characterization of a theme C glycoside hydrolase family 9 endo-beta-glucanase from a biogas reactor metagenome (2018), Protein J., 37, 454-460 .
[Yuan 2020] Yuan, Y.; Zhang, X.; Zhang, H.; Wang, W.; Zhao, X.; Gao, J.; Zhou, Y. Degradative GH5 beta-1,3-1,4-glucanase PpBglu5A for glucan in Paenibacillus polymyxa KF-1 (2020), Process Biochem., 98, 183-192.